Next generation sequencing and its applications in HPVassociated cancers
Next generation sequencing and its applications in HPVassociated cancers. Musaffe Tuna, et al. Oncotarget. 2017 Jan 31;8(5):8877-8889. PMC5352450, F2

Red boxes highlight the tumor suppressor genes, and blue boxes highlight the oncogenes. Deletion, amplification, and somatic mutations are included in pathway alterations. Data are based on results from TCGA []. The present of tumors showing the indicated alterations.

Candidate Homo sapiens genes, from OCR of the figure and alias matching: HLA-A, HLA-B, B2M, FGFR3, EGFR, ERBB2, FGFR1, LTBR, KEAP1, BIRC2, FADD, NFE2L2, PTEN, CASP8, TRAF3, CDKN2A, CTNNB1, CDK6, TP63, RB1, E2F1, MYC, TP53
